paraherquonin biosynthetic gene cluster from Penicillium brasilianum (MIBiG BGC0001729)

Organism: Penicillium brasilianum (NCBI taxon 104259)
Biosynthetic class: PKS; terpene
Locus: LC127182.1
Annotation: completeness unknown, quality questionable.

Compounds
- paraherquonin: C24H28O7, 428.1835 Da; SMILES [H][C@]12OC(=O)[C@]3(C)C[C@@]4([H])[C@H](C)C5=CC(=O)OC(C)(C)C5=C[C@]5([H])OC([C@H](C)O1)=C([C@]45C)[C@]23O; database ids npatlas:NPA09756

Genes, in cluster order
- BAV69301.1: putative transcription factor
- prhA (BAV69302.1): PrhA. predicted role: biosynthetic, additional; domains PhyH
- prhB (BAV69303.1): PrhB. predicted role: biosynthetic, additional; domains p450
- prhC (BAV69304.1): PrhC
- prhD (BAV69305.1): PrhD. predicted role: biosynthetic, additional; domains p450
- prhE (BAV69306.1): PrhE. predicted role: biosynthetic, additional; domains ubiA
- prhF (BAV69307.1): PrhF. predicted role: other
- prhG (BAV69308.1): PrhG. predicted role: transport
- prhH (BAV69309.1): PrhH
- prhI (BAV69310.1): PrhI. predicted role: biosynthetic, additional
- prhJ (BAV69311.1): PrhJ. predicted role: biosynthetic, additional; domains Pyr_redox_2
- prhK (BAV69312.1): PrhK. predicted role: biosynthetic, additional; domains Pyr_redox_2
- prhL (BAV69313.1): PrhL. predicted role: biosynthetic; domain order PKS_KS(Iterative-KS) - PKS_AT - PKS_DH - PP-binding - cMT
- prhM (BAV69314.1): PrhM
- prhN (BAV69315.1): PrhN. predicted role: biosynthetic, additional; domains p450
- BAV69316.1: putative glycosyltransferase

References: PMID 27602587